Pgam1 (MGI:MGI:97552)
GO-CAM causal activity model. Organism: Mus musculus.

Annotated activities:
- Pgam1 has phosphoglycerate mutase activity; occurs in testis [direct assay: PMID 2824255]
- Pgam1 has phosphoglycerate mutase activity; occurs in myometrium [direct assay: PMID 2824255]
- Pgam1 has phosphoglycerate mutase activity; occurs in blood [direct assay: PMID 2824255]
- Pgam1 has phosphoglycerate mutase activity; occurs in intestine smooth muscle [direct assay: PMID 2824255]
- Pgam1 has phosphoglycerate mutase activity; occurs in brain [direct assay: PMID 2824255]
- Pgam1 has phosphoglycerate mutase activity [direct assay: MGI:MGI:52934]